1-palmitoyl-2-arachidonyl-3-phosphorylcholine
Rattus norvegicus, Comparative Toxicogenomics Database, MeSH C468114

Interactions in context:
- [KCNAB2 protein co-treated with NADP] results in increased reduction of 1-palmitoyl-2-arachidonyl-3-phosphorylcholine metabolite (PMID 21296056)
